MNXR151547: (1R,6S)-1,6-dihydroxycyclohexa-2,4-diene-1-carboxylate:NAD+ oxidoreductase (decarboxylating)

Reaction: NADH (MNXM10) + CO2 (MNXM13) + catechol (MNXM731896) = (1R,6S)-1,6-dihydroxycyclohexa-2,4-diene-1-carboxylate (MNXM729371) + NAD(+) (MNXM8)
Mass and charge balanced.
EC numbers: 1.3.1.25 (1,6-dihydroxycyclohexa-2,4-diene-1-carboxylate dehydrogenase)

The same reaction in each source database:
- KEGG R00813 ((1R,6S)-1,6-dihydroxycyclohexa-2,4-diene-1-carboxylate:NAD+ oxidoreductase (decarboxylating)): (1R,6S)-1,6-Dihydroxycyclohexa-2,4-diene-1-carboxylate + NAD+ <=> Catechol + NADH + CO2 + H+
- MetaCyc 1.3.1.25-RXN: 3,5-cyclohexadiene-1,2-diol-1-carboxylate + NAD+ => catechol + CO2 + NADH
- Rhea 11560: (1R,6S)-1,6-dihydroxycyclohexa-2,4-diene-1-carboxylate + NAD(+) = catechol + CO2 + NADH
- ModelSEED rxn00584 ((1R,6S)-1,6-dihydroxycyclohexa-2,4-diene-1-carboxylate:NAD+ oxidoreductase (decarboxylating); (1R,6R)-1,6-dihydroxycyclohexa-2,4-diene-1-carboxylate:NAD+ oxidoreductase (decarboxylating); 1,2-dihydrodihydroxybenzoate dehydrogenase; 1,6-dihydroxycyclohexa-2,4-diene-1-carboxylate dehydrogenase; 2-hydro-1,2-dihydroxybenzoate dehydrogenase; 3,5-cyclohexadiene-1,2-diol-1-carboxylate dehydrogenase; 3,5-cyclohexadiene-1,2-diol-1-carboxylic acid dehydrogenase; DHBDH; R00813; cis-1,2-dihydroxycyclohexa-3,5-diene-1-carboxylate dehydrogenase; cis-1,2-dihydroxycyclohexa-3,5-diene-1-carboxylate:NAD+; cis-1,2-dihydroxycyclohexa-3,5-diene-1-carboxylate:NAD+ oxidoreductase; dihydrodihydroxybenzoate dehydrogenase): NAD + cis-1,2-dihydroxybenzoate = NADH + CO2 + Catechol
- ModelSEED rxn00591 (1,6-dihydroxycyclohexa-2,4-diene-1-carboxylate:NAD+ oxidoreductase; (decarboxylating)): NAD + 1,2-Dihydroxycyclohexa-3,5-diene-1-carboxylate = NADH + CO2 + Catechol
- VMH BZDIOLDH: Nicotinamide adenine dinucleotide + cis-1,2-dihydroxycyclohexa-3,5-diene-1-carboxylate => h + Nicotinamide adenine dinucleotide - reduced + Carbon dioxide + Catechol
